# Epithelial chloride channel protein (UniProt P54281, BMDBP01846)

Organism: Bos taurus
Type: enzyme
EC: 3.4.-.-
General function: Involved in calcium channel activity
Specific function: Voltage-gated chloride channel. Chloride channels have several functions including the regulation of cell volume; membrane potential stabilization, signal transduction and transepithelial transport

## Associated metabolites
Calcium; Chlorine